# starch degradation locus of Kribbella flavida (PUL0174)

Experimentally studied polysaccharide utilization locus (dbCAN-PUL).
Substrate: starch
Direction: degradation
Organism: Kribbella flavida
Genome: CP001736.1, 4338948-4346415
Loci: Kfla_4051-Kfla_4053
Evidence: RT-PCR, enzyme activity assay, enzymatic product analysis
PMID: 27302067
CAZyme families: GH31_12|CBM20,GH31_7|CBM35
Paper: Two Novel Glycoside Hydrolases Responsible for the Catabolism of Cyclobis-(1-->6)-alpha-nigerosyl. 27302067, J Biol Chem. 2016 Aug 5;291(32):16438-47. doi: 10.1074/jbc.M116.727305. Epub 2016 Jun 14.

The actinobacterium Kribbella flavida NBRC 14399(T) produces cyclobis-(1-->6)-alpha-nigerosyl (CNN), a cyclic glucotetraose with alternate alpha-(1-->6)- and alpha-(1-->3)-glucosidic linkages, from starch in the culture medium. We identified gene clusters associated with the production and intracellular catabolism of CNN in the K. flavida genome. One cluster encodes 6-alpha-glucosyltransferase and 3-alpha-isomaltosyltransferase, which are known to coproduce CNN from starch. The other cluster contains four genes annotated as a transcriptional regulator, sugar transporter, glycoside hydrolase family (GH) 31 protein (Kfla1895), and GH15 protein (Kfla1896). Kfla1895 hydrolyzed the alpha-(1-->3)-glucosidic linkages of CNN and produced isomaltose via a possible linear tetrasaccharide. The initial rate of hydrolysis of CNN (11.6 s(-1)) was much higher than that of panose (0.242 s(-1)), and hydrolysis of isomaltotriose and nigerose was extremely low. Because Kfla1895 has a strong preference for the alpha-(1-->3)-isomaltosyl moiety and effectively hydrolyzes the alpha-(1-->3)-glucosidic linkage, it should be termed 1,3-alpha-isomaltosidase. Kfla1896 effectively hydrolyzed isomaltose with liberation of beta-glucose, but displayed low or no activity toward CNN and the general GH15 enzyme substrates such as maltose, soluble starch, or dextran. The kcat/Km for isomaltose (4.81 +/- 0.18 s(-1) mm(-1)) was 6.9- and 19-fold higher than those for panose and isomaltotriose, respectively. These results indicate that Kfla1896 is a new GH15 enzyme with high substrate specificity for isomaltose, suggesting the enzyme should be designated an isomaltose glucohydrolase. This is the first report to identify a starch-utilization pathway that proceeds via CNN.

Genes in order:

Kfla_4051, 1-2847 (-): CAZyme, GH31_12 + CBM20
Kfla_4052, 2844-6170 (-): CAZyme, GH31_7 + CBM35
Kfla_4053, 6287-7468 (-): transcription factor, Fe_dep_repress,DBD-SUPERFAMILY + 0040266